Tetrahydrofolate biosynthesis in Chlamydia caviae (strain ATCC VR-813 / DSM 19441 / 03DC25 / GPIC) (Chlamydophila caviae)

Class: Cofactor biosynthesis

Sub-pathway: 2-amino-4-hydroxy-6-hydroxymethyl-7,8-dihydropteridine diphosphate from 7,8-dihydroneopterin triphosphate
Step 4 of 4: Folate synthesis bifunctional protein, gene folKP (CCA_00999), UniProt Q821E2, EC 2.7.6.3, 2.5.1.15
  6-hydroxymethyl-7,8-dihydropterin + ATP = (7,8-dihydropterin-6-yl)methyl diphosphate + AMP + H(+) [RHEA:11412]
  (7,8-dihydropterin-6-yl)methyl diphosphate + 4-aminobenzoate = 7,8-dihydropteroate + diphosphate [RHEA:19949]
  Cofactors: Mg(2+)

Sub-pathway: 7,8-dihydrofolate from 2-amino-4-hydroxy-6-hydroxymethyl-7,8-dihydropteridine diphosphate and 4-aminobenzoate
Step 1 of 2: Folate synthesis bifunctional protein, gene folKP (CCA_00999), UniProt Q821E2, EC 2.7.6.3, 2.5.1.15
  6-hydroxymethyl-7,8-dihydropterin + ATP = (7,8-dihydropterin-6-yl)methyl diphosphate + AMP + H(+) [RHEA:11412]
  (7,8-dihydropterin-6-yl)methyl diphosphate + 4-aminobenzoate = 7,8-dihydropteroate + diphosphate [RHEA:19949]
  Cofactors: Mg(2+)
